Reaction catalysed:
- Differs from other aminopeptidases in broad specificity for amino acids in the P1 position and the ability to hydrolyze peptides of four or five residues that contain Pro in the P1' position
Cofactors recorded on its proteins: Zn(2+) (1)

Swiss-Prot proteins (1 in 1 organisms):
- Gallus gallus (Chicken): ANPEP (O57579)

This is EC 3.4.11.20, aminopeptidase Ey.
Class: Hydrolases (EC 3.-.-.-) > Acting on peptide bonds (peptidases) (EC 3.4.-.-) > Aminopeptidases (EC 3.4.11.-)
Comments:
- From the plasma fraction of chicken egg yolk.
- Belongs to peptidase family M1.
